OptFlux repository model iAbaylyiV4: (8E,10E)-dodeca-8,10-dienol biosynthesis
Organism: Acinetobacter baylyi ADP1
1 reaction and 6 genes.
The model file names no subsystems; reactions are grouped by the subsystem or pathway that their identifiers have in BiGG, VMH, KEGG or MetaCyc, so a group may be only a fragment of its pathway.

1. 3oxoacyl-coa thiolase (c16:0) (2.3.1.155-RXN)
   3-oxohexadecanoyl-coa + CoA <-> tetradecanoyl-coa + acetyl-coa  (cytosol)
   Genes: fadA [ACIAD0334] or pcaF [ACIAD1450] or pcaF [ACIAD1706] or ACIAD_RS09100 [ACIAD1977] or ACIAD_RS07780 [ACIAD1689] or ACIAD_RS13495 [ACIAD2988] or ACIAD_RS07195 [ACIAD1569]